(R)-3-hydroxy-cis-myristol-7-eoyl-CoA (cpd16754) in ModelSEED biochemistry

formula C35H56N7O18P3S, charge -4, mass 987.0

BiGG R_3hcmrs7ecoa

Formed in:
- CoA + H+ + (R)-3-hydroxy-cis-myristol-7-eoyl-[acyl-carrier protein] <=> ACP + (R)-3-hydroxy-cis-myristol-7-eoyl-CoA (rxn12756)
- CoA + C14:1-Medium-chain length Polyhydroxyalkanoate. <=> Medium-chain length Polyhydroxyalkanoate growing. + (R)-3-hydroxy-cis-myristol-7-eoyl-CoA (rxn12763)